A human signalling or metabolic network element (an asterisk marks a variant)

Definition:
Trihydroxycholestanoyl-CoA -- AMACR*

Steps:
Step 1: The mutant AMACR* fails to act on Trihydroxycholestanoyl-CoA ((25R)-3alpha, 7alpha, 12alpha-Trihydroxy-5beta-cholestan-26-oyl-CoA).

Variants:
23600v1 (AMACR*)  AMACR deficiency

Metabolites:
(25R)-3alpha,7alpha,12alpha-Trihydroxy-5beta-cholestan-26-oyl-CoA (C15613)

Genes:
AMACR; alpha-methylacyl-CoA racemase (GeneID 23600)

The network described above: AMACR deficiency in beta-oxidation
KEGG network element N00781, Homo sapiens
Type: Variant

Network maps:
beta-Oxidation in peroxisome (nt06021)

Diseases:
Peroxisomal beta-oxidation enzyme deficiency (H00407)
Alpha-methylacyl-CoA racemase deficiency (H02099)

References:
Sequeira JS et al. Niemann-Pick disease type C and defective peroxisomal beta-oxidation of branched-chain substrates. J Inherit Metab Dis 21:149-54 (1998) PMID:9584266
